Clinical and Apoptotic Factors Defining and Predicting Steroid Resistance in Nephrotic Syndrome in Children
Clinical and Apoptotic Factors Defining and Predicting Steroid Resistance in Nephrotic Syndrome in Children. Ievgeniia Burlaka, et al. Glob Pediatr Health. 2022;9:2333794X221085392. PMC8943305, F8

Signaling apoptotic pathway induced by proteinuria in nephrotic children.

Candidate Homo sapiens genes, from OCR of the figure and alias matching: HP, BAX, BCL2
